Relations of Homo sapiens IFRD2 in Comparative Toxicogenomics Database, through Pathway Commons

IFRD2 is affected by 14-Deoxy-11,12-didehydroandrographolide [PMID 22101062]; 17beta-estradiol [PMID 20823114, 31614463, 32145629]; Enterolactone [PMID 19167446]; Resveratrol [PMID 19167446]; Selenium [PMID 19244175]; acrolein [PMID 32699268, 32845096]; acrylamide [PMID 32763439]; all-trans-retinoic acid [PMID 23724009, 33167477]; alpha-pinene [PMID 32699268]; antimycin A [PMID 33512557]; atrazine [PMID 22378314, 25929836, 31315571]; bortezomib [PMID 20977926]; bucladesine [PMID 20823114]; cobalt dichloride [PMID 19320972]; coumestrol [PMID 19167446]; cyclosporin A [PMID 20106945, 27989131]; daidzein [PMID 16963248]; deguelin [PMID 33512557]; diazinon [PMID 22964155]; dioxygen [PMID 26516004]; disodium selenite [PMID 18175754]; ethyl methanesulfonate [PMID 23649840]; formaldehyde [PMID 23649840]; gallic acid [PMID 34408198]; genistein [PMID 16963248].
IFRD2 is affected by glycidyl methacrylate [PMID 36641056]; glycitein [PMID 16963248]; medroxyprogesterone acetate [PMID 20823114]; methyl methanesulfonate [PMID 23649840]; nickel atom [PMID 24768652, 25583101]; ozone [PMID 32699268, 32845096]; perfluorononanoic acid [PMID 32588087]; picoxystrobin [PMID 33512557]; pyrimidifen [PMID 33512557]; rotenone [PMID 28374803, 33512557]; sunitinib [PMID 31533062]; uranium atom [PMID 15672453]; urethane [PMID 28818685]; valproic acid [PMID 23179753]; volatile organic compound [PMID 32699268].